Operon: fadIJ
Species: Escherichia coli K-12 MG1655
Database: RegulonDB 14.5
Location: 2457015-2460469, reverse strand
Promoter sequences: the transcription start is the capital letter

Genes in order:
1. fadI (b2342): 3-ketoacyl-CoA thiolase FadI
2. fadJ (b2341): anaerobic multifunctional fatty acid oxidation complex subunit alpha

Transcription units:
- fadI, fadJ, from promoter fadIp (sigma70), start -42 from fadI, sequence tagctcccactttcccttttctccacttggctaaatgtaaaaaaatggttaagactatgaTcaggtcagaccactttattt; repressed by ArcA-phosphorylated, FadR. Unrated evidence, PMID 12535077.
